MNXR202590: reaction in the MetaNetX namespace

Reaction: 2 reduced [NADPH--hemoprotein reductase] + (1R,4R,5S)-acoradiene + 2 O2 = 2 oxidized [NADPH--hemoprotein reductase] + 2,6,9-trimethyl-13-oxatetracyclo[6.3.1.1(6,9).0(1,5)]tridecane carbocation + 3 H2O
Not balanced or not checked.
Compounds:
- reduced [NADPH--hemoprotein reductase] (MNXM1090405; rheaG:11964)
- (1R,4R,5S)-acoradiene (MNXM37439; chebi:194028), C15H24, charge 0, SMILES C=C(C)[C@H]1CC[C@@H](C)[C@]12CC=C(C)CC2
- O2 (MNXM735438; chebi:15379), O2, charge 0, SMILES O=O
- oxidized [NADPH--hemoprotein reductase] (MNXM1090406; rheaG:11965)
- 2,6,9-trimethyl-13-oxatetracyclo[6.3.1.1(6,9).0(1,5)]tridecane carbocation (MNXM1379602; chebi:195527), C15H23O, charge 1, SMILES CC1CCC2C3(C)[CH+]C4CC12CCC4(C)O3
- H2O (WATER; mnx:WATER), H2O, charge 0, SMILES [H]O[H]

The same reaction in each source database:
- Rhea 77075: (1R,4R,5S)-acoradiene + 2 reduced [NADPH--hemoprotein reductase] + 2 O2 = 2,6,9-trimethyl-13-oxatetracyclo[6.3.1.1(6,9).0(1,5)]tridecane carbocation + 2 oxidized [NADPH--hemoprotein reductase] + 3 H2O + H(+)
